MNXR103958: RE3552

Reaction: NADH (MNXM10) + 2 H(+) (MNXM1) + 20-COOH-leukotriene E4 (MNXM734697) = 20-oxo-leukotriene E4 (MNXM1371596) + NAD(+) (MNXM8) + H2O (WATER)
Mass and charge balanced.

The same reaction in each source database:
- BiGG RE3552X (RE3552): 2 H+ + Nicotinamide adenine dinucleotide - reduced + 20-COOH-leukotriene E4 = H2O H2O + Nicotinamide adenine dinucleotide + 20-oxo-leukotriene E4
- VMH RE3552X: Nicotinamide adenine dinucleotide + Water + 20-oxo-leukotriene E4 => 2 h + Nicotinamide adenine dinucleotide - reduced + 20-COOH-leukotriene E4
